adenosylcobalamin salvage from cobalamin

Organisms with evidence: Chlamydomonas reinhardtii
Source: PlantCyc 17.0

Identifier: PWY-6268
Pathway class: Cobinamide Salvage
References: PMID 1892864

Summary:
Summary from MetaCyc: Many bacterial species do not have the full genetic information required for de novo biosynthesis of coenzyme B12. However, Escherichia coli K12, as well as many other bacterial species, can synthesize coenzyme B12 from cobalamine. These organisms are capable of cobalamine transport into the cell, or they can synthesize it de novo from cobinamide in an uncharacterized route [PMID 14351147, 8770581]. Once cob(I)alamin is available, a subsequent enzymatic transfer of an adenosyl moiety from ATP yields coenzyme B12 [PMID 8550510, 7592411].

Steps:
1. 2 cob(I)alamin + an [oxidized flavoprotein] + 2 H+ => 2 cob(II)alamin + a [reduced flavoprotein] (RXN-19341; spontaneous)
2. cob(II)alamin + a [corrinoid adenosyltransferase] => cob(II)alamin-[corrinoid adenosyltranferase] (RXN-19340)
   no enzyme is linked to this step in the database
3. 2 cob(II)alamin-[corrinoid adenosyltranferase] + a [reduced flavoprotein] => 2 cob(I)alamin-[corrinoid adenosyltranferase] + an [oxidized flavoprotein] + 2 H+ (RXN-19334; spontaneous)
4. cob(I)alamin-[corrinoid adenosyltranferase] + ATP + H+ => adenosylcob(III)alamin-[corrinoid adenosyltranferase] + triphosphate (EC 2.5.1.17; COBALADENOSYLTRANS-RXN)
   no enzyme is linked to this step in the database
5. adenosylcob(III)alamin-[corrinoid adenosyltranferase] => adenosylcobalamin + a [corrinoid adenosyltransferase] (RXN-19366)
   no enzyme is linked to this step in the database
